MIR3945HG (Homo sapiens): relations recorded in Comparative Toxicogenomics Database

MIR3945HG is affected by S-(1,2-dichlorovinyl)-L-cysteine [PMID 35811015]; lipopolysaccharide [PMID 35811015].